Riboflavin biosynthesis in Shewanella sediminis (strain HAW-EB3)

Class: Cofactor biosynthesis

Sub-pathway: 2-hydroxy-3-oxobutyl phosphate from D-ribulose 5-phosphate
Step 1 of 1: 3,4-dihydroxy-2-butanone 4-phosphate synthase, gene ribB (Ssed_4372), UniProt A8G1K1, EC 4.1.99.12
  D-ribulose 5-phosphate = (2S)-2-hydroxy-3-oxobutyl phosphate + formate + H(+) [RHEA:18457]
  Cofactors: Mg(2+), Mn(2+)
  Evidence for the pathway: by sequence model

Sub-pathway: 5-amino-6-(D-ribitylamino)uracil from GTP
Step 1 of 4: GTP cyclohydrolase-2, gene ribA (Ssed_1603), UniProt A8FTP1, EC 3.5.4.25
  GTP + 4 H2O = 2,5-diamino-6-hydroxy-4-(5-phosphoribosylamino)-pyrimidine + formate + 2 phosphate + 3 H(+) [RHEA:23704]
  Cofactors: Zn(2+)
  Function: Catalyzes the conversion of GTP to 2,5-diamino-6-ribosylamino-4(3H)-pyrimidinone 5'-phosphate (DARP), formate and pyrophosphate.
  Evidence for the pathway: by sequence model

Sub-pathway: riboflavin from 2-hydroxy-3-oxobutyl phosphate and 5-amino-6-(D-ribitylamino)uracil
Step 1 of 2: 6,7-dimethyl-8-ribityllumazine synthase, gene ribH (Ssed_1276), UniProt A8FSR4, EC 2.5.1.78
  (2S)-2-hydroxy-3-oxobutyl phosphate + 5-amino-6-(D-ribitylamino)uracil = 6,7-dimethyl-8-(1-D-ribityl)lumazine + phosphate + 2 H2O + H(+) [RHEA:26152]
  Evidence for the pathway: by sequence model
